MNXR170903: CTP:phosphoglutamine cytidylyltransferase

Reaction: CTP (MNXM1103718) + H(+) (MNXM1) + N(5)-phospho-L-glutamine (MNXM745692) = diphosphate (MNXM11) + N(5)-(cytidine 5'-diphosphoramidyl)-L-glutamine (MNXM746505)
Mass and charge balanced.
Compounds:
- CTP (MNXM1103718; chebi:37563), C9H12N3O14P3, charge -4, SMILES NC1=NC(=O)N([C@@H]2O[C@H](COP(=O)([O-])OP(=O)([O-])OP(=O)([O-])[O-])[C@@H](O)[C@H]2O)C=C1
- H(+) (MNXM1; mnx:PROTON), H, charge 1, SMILES [H+]
- N(5)-phospho-L-glutamine (MNXM745692; chebi:139073), C5H9N2O6P, charge -2, SMILES [NH3+][C@@H](CCC(=O)NP(=O)([O-])[O-])C(=O)[O-]
- diphosphate (MNXM11; chebi:33019), HO7P2, charge -3, SMILES [H]OP(=O)([O-])OP(=O)([O-])[O-]
- N(5)-(cytidine 5'-diphosphoramidyl)-L-glutamine (MNXM746505; chebi:141583), C14H21N5O13P2, charge -2, SMILES NC1=NC(=O)N([C@@H]2O[C@H](COP(=O)([O-])OP(=O)([O-])NC(=O)CC[C@H]([NH3+])C(=O)[O-])[C@@H](O)[C@H]2O)C=C1
EC numbers: 2.7.7.103 (L-glutamine-phosphate cytidylyltransferase)

The same reaction in each source database:
- KEGG R12247 (CTP:phosphoglutamine cytidylyltransferase): CTP + N5-Phospho-L-glutamine <=> Diphosphate + N5-(Cytidine 5'-diphosphoramidyl)-L-glutamine
- MetaCyc RXN-20031: CTP + N5-phospho-L-glutamine + H+ => diphosphate + N5-(cytidine 5'-diphosphoramidyl)-L-glutamine
- Rhea 57308: N(5)-phospho-L-glutamine + CTP + H(+) = N(5)-(cytidine 5'-diphosphoramidyl)-L-glutamine + diphosphate
